# NAD-dependent protein deacetylase sirtuin-4 (gene SIRT4, UniProt Q9Y6E7, HMDBP08882, locus 12q); also called SIR2-like protein 4, NAD-dependent ADP-ribosyltransferase sirtuin-4, Regulatory protein SIR2 homolog 4

Organism: Homo sapiens
EC: 2.3.1.313, 2.4.2.-, 2.3.1.-, 2.3.1.286
Location: Mitochondrion matrix
General function: Involved in zinc ion binding
Specific function: NAD-dependent protein ADP-ribosyl transferase. Catalyzes the transfer of ADP-ribosyl groups onto target proteins, including mitochondrial GLUD1. Inhibits GLUD1 enzyme activity. Down-regulates insulin secretion. Has no detectable protein deacetylase activity.
Domains: SIR2 (PF02146)

## Reactions
NAD+a protein = Niacinamide + an N-(ADP-D-ribosyl)-protein (experimental data)
NAD+an acetylprotein = Niacinamide + O-acetyl-ADP-ribose + a protein (experimental data)

## Associated metabolites
NAD; Niacinamide; O-acetyl-ADP-ribose

## Gene Ontology
Biological process: negative regulation of insulin secretion; chromatin silencing; protein ADP-ribosylation
Cellular component: mitochondrial matrix
Function: catalytic activity; hydrolase activity; nucleotide binding; ion binding; hydrolase activity, acting on carbon-nitrogen (but not peptide) bonds; hydrolase activity, acting on carbon-nitrogen (but not peptide) bonds, in linear amides; nad binding; binding; transition metal ion binding; zinc ion binding; nad or nadh binding; metal ion binding; cation binding
Molecular function: NAD+ binding; hydrolase activity; NAD+ ADP-ribosyltransferase activity; metal ion binding
Process: metabolic process; cellular process; biological regulation; regulation of biological process; regulation of metabolic process; regulation of macromolecule metabolic process; regulation of gene expression; regulation of transcription; macromolecule metabolic process; macromolecule modification; protein modification process; post-translational protein modification; protein amino acid deacetylation; gene silencing; chromatin silencing

## References
PMID 15489334, PMID 17924679, PMID 16541075, PMID 16079181, PMID 10381378, PMID 16959573, PMID 17715127